lactaldehyde reductase
Rhea reaction RHEA:15933

Enzyme classification: EC 1.1.1.77, lactaldehyde reductase
Equation: (S)-propane-1,2-diol + NAD(+) = (S)-lactaldehyde + NADH + H(+)
Left side:
- (S)-propane-1,2-diol: CHEBI:29002; formula C3H8O2, charge 0; SMILES C[C@H](O)CO
- NAD(+) [NAD(1−)]: CHEBI:57540; formula C21H26N7O14P2, charge -1; SMILES NC(=O)c1ccc[n+]([C@@H]2O[C@H](COP(=O)([O-])OP(=O)([O-])OC[C@H]3O[C@@H](n4cnc5c(N)ncnc54)[C@H](O)[C@@H]3O)[C@@H](O)[C@H]2O)c1
Right side:
- (S)-lactaldehyde: CHEBI:18041; formula C3H6O2, charge 0; SMILES C[C@H](O)C=O
- NADH [NADH(2−)]: CHEBI:57945; formula C21H27N7O14P2, charge -2; SMILES NC(=O)C1=CN([C@@H]2O[C@H](COP(=O)([O-])OP(=O)([O-])OC[C@H]3O[C@@H](n4cnc5c(N)ncnc54)[C@H](O)[C@@H]3O)[C@@H](O)[C@H]2O)C=CC1
- H(+) [hydron]: CHEBI:15378; formula H, charge 1; SMILES [H+]
Reaction SMILES (left to right): C[C@H](O)CO.NC(=O)C1=CC=C[N+]([C@@H]2O[C@H](COP(=O)([O-])OP(=O)([O-])OC[C@H]3O[C@@H](N4C=NC5=C4N=CN=C5N)[C@H](O)[C@@H]3O)[C@@H](O)[C@H]2O)=C1>>[H]C(=O)[C@H](C)O.NC(=O)C1=CN([C@@H]2O[C@H](COP(=O)([O-])OP(=O)([O-])OC[C@H]3O[C@@H](N4C=NC5=C4N=CN=C5N)[C@H](O)[C@@H]3O)[C@@H](O)[C@H]2O)C=CC1.[H+]
Status: approved, chemically balanced.
Gene Ontology function: GO:0052661 S-lactaldehyde reductase activity
Cross-references: EcoCyc LACTALDREDUCT-RXN; MetaCyc LACTALDREDUCT-RXN; KEGG R02258

Enzymes curated in Swiss-Prot (2 proteins, 2 organisms):
- Escherichia coli (strain K12): fucO, Lactaldehyde reductase (P0A9S1)
- Escherichia coli O157:H7: fucO, Lactaldehyde reductase (P0A9S2)

Literature: PMID:15995211, PMID:14203169
